Glycolysis in Aliivibrio fischeri (strain ATCC 700601 / ES114) (Vibrio fischeri)

Class: Carbohydrate degradation

Sub-pathway: D-glyceraldehyde 3-phosphate and glycerone phosphate from D-glucose
Step 2 of 4: Glucose-6-phosphate isomerase, gene pgi (VF_0304), UniProt Q5E847, EC 5.3.1.9
  alpha-D-glucose 6-phosphate = beta-D-fructose 6-phosphate [RHEA:11816]
  Location: Cytoplasm
  Evidence for the pathway: by sequence model
Step 3 of 4: ATP-dependent 6-phosphofructokinase, gene pfkA (VF_2340), UniProt Q5E2B1, EC 2.7.1.11
  beta-D-fructose 6-phosphate + ATP = beta-D-fructose 1,6-bisphosphate + ADP + H(+) [RHEA:16109]
  Cofactors: Mg(2+)
  Regulation: Allosterically activated by ADP and other diphosphonucleosides, and allosterically inhibited by phosphoenolpyruvate.
  Location: Cytoplasm
  Function: Catalyzes the phosphorylation of D-fructose 6-phosphate to fructose 1,6-bisphosphate by ATP, the first committing step of glycolysis.
  Evidence for the pathway: by sequence model

Sub-pathway: D-glyceraldehyde 3-phosphate from glycerone phosphate
Step 1 of 1: Triosephosphate isomerase, gene tpiA (VF_0206), UniProt Q5E8E5, EC 5.3.1.1
  D-glyceraldehyde 3-phosphate = dihydroxyacetone phosphate [RHEA:18585]
  Location: Cytoplasm
  Function: Involved in the gluconeogenesis. Catalyzes stereospecifically the conversion of dihydroxyacetone phosphate (DHAP) to D-glyceraldehyde-3-phosphate (G3P).
  Evidence for the pathway: by sequence model

Sub-pathway: pyruvate from D-glyceraldehyde 3-phosphate
Step 2 of 5: Phosphoglycerate kinase, gene pgk (VF_0442), UniProt Q5E7Q9, EC 2.7.2.3
  (2R)-3-phosphoglycerate + ATP = (2R)-3-phospho-glyceroyl phosphate + ADP [RHEA:14801]
  Location: Cytoplasm
  Evidence for the pathway: by sequence model
Step 3 of 5: 2,3-bisphosphoglycerate-independent phosphoglycerate mutase, gene gpmI (VF_0202), UniProt Q5E8E9, EC 5.4.2.12
  (2R)-2-phosphoglycerate = (2R)-3-phosphoglycerate [RHEA:15901]
  Cofactors: Mn(2+)
  Function: Catalyzes the interconversion of 2-phosphoglycerate and 3-phosphoglycerate.
  Evidence for the pathway: by sequence model
Step 4 of 5: Enolase, gene eno (VF_2075), UniProt Q5E326, EC 4.2.1.11
  (2R)-2-phosphoglycerate = phosphoenolpyruvate + H2O [RHEA:10164]
  Cofactors: Mg(2+)
  Location: Cytoplasm. Secreted. Cell surface
  Evidence for the pathway: by sequence model
